Automatic matches of the figure's words to Homo sapiens gene names (unchecked): LIMK1, SLC2A4RG, RHOD, PPP1R14A, RASA1, ROCK1, MLC1, ROCK2

Caption: Ligand binds transmembrane receptor, leading to Rho activation and translocation from the plasma membrane to the cytosol. (A) In the cytosol, Rho activates ROCK, which partially translocates to the plasma membrane. GEF and GAP provide additional regulation, activating and inhibiting Rho, respectively. ROCK activates LIMK and phosphorylates MLC. (B) The latter involves ROCK inhibition of MLCP, which dephosphorylates MLC. (C) Activation of LIMK and phosphorylation of MLC lead to smooth muscle contraction. Straight arrows with a plus indicate activation, straight arrows with a minus indicate inhibition, and bent arrows indicate translocation.EC: Extracellular; GAP: GTPase-activating protein; GEF: Guanine nucleotide exchange factor; LIMK: LIM kinase; MLC: Myosin light chain; MLCK: Myosin light chain kinase; MLCP: Myosin light chain phosphatase; ROCK: Rho kinase.
Paper: Rho kinase inhibitors for treatment of glaucoma. Kenneth J Mandell, et al. Expert Rev Ophthalmol. 2011;6(6):611-622. PMC6319899, Figure 1
Pathway figure: Rho GTPase signaling pathway
